MNXR162109: Phospholipase D (20:5(5Z,8Z,11Z,14Z,17Z)/18:2(9Z,12Z)) (phosphatidylcholine)

Reaction: 1-5,8,11,14,17-eicosapentaenoyl-2-9,12-octadecadienoyl-sn-glycerol-3-phosphate (MNXM1093577) + choline (MNXM90) = Phosphatidylcholine(20:5(5Z,8Z,11Z,14Z,17Z)/18:2(9Z,12Z)) (MNXM1093799) + H2O (WATER)
Not balanced or not checked.
Compounds:
- 1-5,8,11,14,17-eicosapentaenoyl-2-9,12-octadecadienoyl-sn-glycerol-3-phosphate (MNXM1093577; biggM:pa205n3182n6)
- choline (MNXM90; chebi:15354), C5H14NO, charge 1, SMILES C[N+](C)(C)CCO
- Phosphatidylcholine(20:5(5Z,8Z,11Z,14Z,17Z)/18:2(9Z,12Z)) (MNXM1093799; biggM:pc205n3182n6)
- H2O (WATER; mnx:WATER), H2O, charge 0, SMILES [H]O[H]

The same reaction in each source database:
- BiGG PLDPC_EPA_LNA_c (Phospholipase D (20:5(5Z,8Z,11Z,14Z,17Z)/18:2(9Z,12Z)) (phosphatidylcholine)): Choline C5H14NO + H+ + 1-5,8,11,14,17-eicosapentaenoyl-2-9,12-octadecadienoyl-sn-glycerol-3-phosphate = H2O H2O + Phosphatidylcholine(20:5(5Z,8Z,11Z,14Z,17Z)/18:2(9Z,12Z))
